# AT1G74460, GDSL esterase/lipase (Arabidopsis thaliana)

Lipid-related gene in the LIPID MAPS Proteome Database (LMP010277). Gene ID 843787. UniProt Q9CA68.

Synonyms: F1M20.14; F1M20_14
Alternate names: GDSL esterase/lipase
EC Number: 3.1.1.-
Similarity: Belongs to the 'GDSL' lipolytic enzyme family. {ECO:0000305}.
Subcellular Location: Secreted {ECO:0000305}.
BioCyc pathways: triacylglycerol degradation
GO function: hydrolase activity, acting on ester bonds (IEA)
GO process: lipid catabolic process (IEA)
GO component: extracellular region (IEA)
Domains: Lipase, GDSL